Abca7 (MGI:MGI:1351646)
GO-CAM causal activity model. Organism: Mus musculus.

Annotated activities:
- Abca7 acts causally upstream of or within phospholipid efflux [PMID 15520449]
- Abca7 has phospholipid transfer activity [PMID 15520449]
Other statements:
- Abca7 (located in apical plasma membrane (part of renal proximal tubule)) [PMID 15520449]
- Abca7 (located in intracellular anatomical structure (part of macrophage)) [PMID 15520449]